NOP58 (SGD:S000005837)
GO-CAM causal activity model. Organism: Saccharomyces cerevisiae S288C.

Annotated activities:
- NOP58 has mRNA binding [high throughput direct assay: PMID 23222640]
- NOP58 acts in endonucleolytic cleavage in 5'-ETS of tricistronic rRNA transcript (SSU-rRNA, 5.8S rRNA, LSU-rRNA) [mutant phenotype: PMID 10094313]
- NOP58 acts in endonucleolytic cleavage in ITS1 to separate SSU-rRNA from 5.8S rRNA and LSU-rRNA from tricistronic rRNA transcript (SSU-rRNA, 5.8S rRNA, LSU-rRNA) [mutant phenotype: PMID 10094313]
- NOP58 acts in endonucleolytic cleavage to generate mature 5'-end of SSU-rRNA from (SSU-rRNA, 5.8S rRNA, LSU-rRNA) [mutant phenotype: PMID 10094313]
Other statements:
- NOP58 (located in nucleolus) [direct assay: PMID 9372940]
- NOP58 (part of 90S preribosome) [high throughput direct assay: PMID 12150911]
- NOP58 (part of box C/D methylation guide snoRNP complex) [physical interaction: PMID 10733567]
- NOP58 (part of small-subunit processome) [direct assay: PMID 12068309]